Caption: Metabolic engineering strategy of 2,3‐BDO production by co‐utilization of methane and glycerol using engineered M. alcaliphilum 20Z. Two pathways are proposed for glycerol utilization in methanotrophs, involving the GlpK‐GlpD route and the GlpA‐DhaK route. Glycerol crosses the cell membrane by passive diffusion or via a glycerol‐uptake facilitator (GlpF). In cells, glycerol is incorporated into central metabolism as dihydroxyacetone phosphate (DHAP), a metabolite that can participate in both gluconeogenic and glycolytic processes. Both pathways were constructed in a pAWP89 vector under control of the Ptac promoter. For 2,3‐BDO production, three‐gene cluster budABC encoding acetolactate decarboxylase (BudA), acetolactate synthase (BudB) and acetoin reductase (BudC) were integrated into the chromosome of M. alcaliphilum 20Z under control of Ptac promoter. Ru5P: ribulose 5‐phosphate, H6P: hexulose 6‐phosphate, F6P: fructose 6‐phosphate, KDPG: 2‐keto‐3‐deoxy 6‐phosphogluconate, F1,6BP: fructose 1,6‐bisphosphate, DHAP: dihydroxyacetone phosphate, G3P: glyceraldehyde 3‐phosphate, PEP: phosphoenolpyruvate, OAA: oxaloacetic acid, G3P (convert from glycerol): glycerol 3‐phosphate, DHA: dihydroxyacetone. ICM: intracytoplasmic membrane.
Paper: Sustainable biosynthesis of chemicals from methane and glycerol via reconstruction of multi‐carbon utilizing pathway in obligate methanotrophic bacteria. Hoa Thi Quynh Le, et al. Microb Biotechnol. 2021 Nov;14(6):2552-2565. PMC8601198, F1
Pathway figure: Sustainable biosynthesis of chemicals from methane and glycerol via reconstruction of multi‐carbon utilizing pathway in obligate methanotrophic bacteria
